PD 166866
Homo sapiens, Comparative Toxicogenomics Database, MeSH C113399

PD 166866 results in decreased activity of protein:
- FGFR1 (PMID 15522930)
